Caption: Plausible biosynthetic pathway of compounds 7 and 8.
Paper: Antioxidant and anti-inflammatory activity of constituents isolated from Dendrobium nobile (Lindl.). Hui Lei, et al. Front Chem. 2022;10:988459. PMC9577000, F1
Pathway figure: Antioxidant and anti-inflammatory activity of constituents isolated from Dendrobium nobile (Lindl.)
